MNXR144724: isopentadecanoyl-lipoteichoic acid synthesis (n=24), linked, glucose substituted

Reaction: 24 UDP + Isopentadecanoyllipoteichoic acid (n=24), linked, glucose substituted = 24 UDP-alpha-D-glucose + Isopentadecanoyllipoteichoic acid (n=24), linked, unsubstituted
Not balanced or not checked.
EC numbers: 2.4.1.52 (poly(glycerol-phosphate) alpha-glucosyltransferase)

The same reaction in each source database:
- ModelSEED rxn10304 (isopentadecanoyl-lipoteichoic acid synthesis (n=24), linked, glucose substituted): 24 UDP-glucose + Isopentadecanoyllipoteichoic acid (n=24), linked, unsubstituted = 24 UDP + Isopentadecanoyllipoteichoic acid (n=24), linked, glucose substituted
